CPE: pathway-derived functional interactions
Reactome functional interaction network. Organism: Homo sapiens.

- CPE acts on [catalysis] INS.
- CPE is acted on by [activation] ARF6.